Olfr1123 (MGI:MGI:3030957)
Organism: Mus musculus
Type: Gene Ontology causal activity model

Annotated activities:
- Or10ag2 acts causally upstream of or within G protein-coupled receptor signaling pathway [sequence alignment: PMID 14611657]
- Or10ag2 acts causally upstream of or within sensory perception of smell [sequence alignment: PMID 14611657]
- Or10ag2 has olfactory receptor activity [sequence alignment: PMID 14611657]
Other statements:
- Or10ag2 (located in membrane) [sequence alignment: PMID 14611657]